DsbM (dsbM, PA0058)

Organism: Pseudomonas aeruginosa PAO1
Location: Unknown
Specific function: protein disulfide oxidoreductase activity